C. elegans otpl-1
GO-CAM causal activity model. Organism: Caenorhabditis elegans.

Activities:
1. proton channel activity, enabled by otpl-1 [sequence similarity: PMID 29371428]
   occurs in: plasma membrane [PMID 29371428]
   part of: proton transmembrane transport [PMID 29371428]

Gene products: otpl-1